MNXR191281: R06321

Reaction: Cembrene (MNXM1364144) = (2E,6E,10E)-geranylgeranyl diphosphate (MNXM728266)
Not balanced or not checked.
Compounds:
- Cembrene (MNXM1364144; chebi:29550), C20H32, charge 0, SMILES CC1=C/C/C=C(\C)CC/C=C(\C)CCC(C(C)C)\C=C\1
- (2E,6E,10E)-geranylgeranyl diphosphate (MNXM728266; chebi:58756), C20H33O7P2, charge -3, SMILES CC(C)=CCC/C(C)=C/CC/C(C)=C/CC/C(C)=C/COP(=O)([O-])OP(=O)([O-])[O-]

The same reaction in each source database:
- ModelSEED rxn04194 (R06321): Geranylgeranyl diphosphate = Cembrene
